Transcription factor: UPF1 (UPF1 RNA helicase and ATPase)
Species: Homo sapiens
Database: TRRUST v2
Content: regulatory links found by sentence-based text mining and checked by hand

Targets, direction not stated (2):
- NCBP1 (nuclear cap binding protein subunit 1): PMID 20691628
- SLBP (stem-loop histone mRNA binding protein): PMID 25016523
